Candidate Homo sapiens genes, from OCR of the figure and alias matching: CREBBP, GRB2, USP7, USP10, PPP2R2A, YWHAZ, KRAS, BRAF, PIK3R1, RB1, RAF1, PIK3C2A, SMARCA4, NODAL, BMPR1A, BMPR1B, TGFBR1, ACVR1B, ACVR2A, SMAD3, SMAD1, SMAD4

Caption: CIS genes immediately upstream or downstream of K-Ras, p53 or Smad4 were identified and analyzed for the occurrence of transposon insertions. Percentages of tumors with insertions in genes are indicated in italics. Percentages in bold show the overall proportion of tumors with insertions in each pathway.
Paper: Insertional mutagenesis identifies multiple networks of co-operating genes driving intestinal tumorigenesis. H. Nikki March, et al. Nat Genet. 2011 Nov 6;43(12):1202-1209. PMC3233530, F2
Pathway figure: Insertional mutagenesis identifies multiple networks of co-operating genes driving intestinal tumorigenesis
